Organism: Homo sapiens

Regulation collected from pathway and interaction resources:
1. HIF1A (Hypoxia-inducible factor 1-alpha) regulates transcription of [this gene product] [HTRIdb; PMID 19828020]

Intercellular roles and location: intracellular

Target: ZNF514
Identifier: Q96K75
Protein name: Zinc finger protein 514